MNXR180915: UDP-arabinose:O-glycan 1,2-beta-L-arabinosyltransferase (4hproaraara)

Reaction: UDP + Hyp(4-b1)Ara(2-b1)Ara = UDP-beta-L-arabinopyranose + Hyp(4-b1)Ara
Not balanced or not checked.

The same reaction in each source database:
- ModelSEED rxn35334 (UDP-arabinose:O-glycan 1,2-beta-L-arabinosyltransferase (4hproaraara); R_B2ARAT1): UDP-L-arabinose + Hyp(4-b1)Ara = UDP + Hyp(4-b1)Ara(2-b1)Ara
